NAD(+) biosynthesis in Yersinia pseudotuberculosis serotype O:3 (strain YPIII)

Class: Cofactor biosynthesis

Sub-pathway: deamido-NAD(+) from nicotinate D-ribonucleotide
Step 1 of 1: Probable nicotinate-nucleotide adenylyltransferase, gene nadD (YPK_3018), UniProt B1JGA8, EC 2.7.7.18
  nicotinate beta-D-ribonucleotide + ATP + H(+) = deamido-NAD(+) + diphosphate [RHEA:22860]
  Function: Catalyzes the reversible adenylation of nicotinate mononucleotide (NaMN) to nicotinic acid adenine dinucleotide (NaAD).
  Evidence for the pathway: by sequence model

Sub-pathway: quinolinate from iminoaspartate
Step 1 of 1: Quinolinate synthase, gene nadA (YPK_2953), UniProt B1JSU6, EC 2.5.1.72
  iminosuccinate + dihydroxyacetone phosphate => quinolinate + phosphate + 2 H2O + H(+) [RHEA:25888]
  Cofactors: [4Fe-4S] cluster
  Location: Cytoplasm
  Function: Catalyzes the condensation of iminoaspartate with dihydroxyacetone phosphate to form quinolinate.
  Evidence for the pathway: by sequence model
